References for The AvrE/DspE Porin (A/D-P) Family (TC 1.B.165)
============================================================

Nomura, K., F. Andreazza, J. Cheng, K. Dong, P. Zhou, and S.Y. He. (2023). Bacterial pathogens deliver water/solute-permeable channels as a virulence strategy. bioRxiv.